Kinase: PRKCE (protein kinase C epsilon)
Species: Homo sapiens
Database: PhosphoSitePlus kinase-substrate dataset
Notation: residue and position, then seven residues on each side, with modifiable residues in lower case

Substrates (45):
- ADAM17 (ADAM metallopeptidase domain 17): T735 kPFPAPQtPGRLQPA (in vivo)
- ADAP1 (ArfGAP with dual PH domains 1): T276 GFRkRWFtMDDRRLM in PH (in vitro); S87 AARARFEsKVPSFYY in ArfGap (in vitro)
- ALDH2 (aldehyde dehydrogenase 2 family member): T429 MQILkFKtIEEVVGR in Aldedh (in vitro); T202 KLGPALAtGNVVVMK in Aldedh (in vitro); S296 KSPNIIMsDADMDWA in Aldedh (in vitro)
- ATF2 (activating transcription factor 2): T52 HkHKHEMtLKFGPAR (in vivo and in vitro)
- AURKB (aurora kinase B): S227 GWSVHAPsLRRktMC in Pkinase (in vivo and in vitro)
- BAD (BCL2 associated agonist of cell death): S99 PFrGrsRsAPPNLWA in Bcl-2_BAD (in vitro); S75 EIRsRHssyPAGtED in Bcl-2_BAD (in vivo and in vitro); S118 GRELRRMsDEFVDsF in Bcl-2_BAD (in vivo)
- CHAT (choline O-acetyltransferase): S440 VPTYESAsIRRFQEG in Carn_acyltransf (in vitro); S476 HKAAVPAsEKLLLLK in Carn_acyltransf (in vitro)
- CORO1B (coronin 1B): S2 ______MsFRKVVRQ (in vivo)
- CREB1 (cAMP responsive element binding protein 1): S119 EILsRRPsyRkILND in pKID (in vivo)
- CTNND1 (catenin delta 1): S268 PQVRVGGssVDLHRF (in vivo and in vitro)
- EGFR (epidermal growth factor receptor): T678 RHIVRKRtLRRLLQE (in vivo)
- FBXW7 (F-box and WD repeat domain containing 7): S10 QELLSVGsKRRRTGG (in vitro, mouse kinase); S18 KRRRTGGsLRGNPSs (in vitro, mouse kinase)
- FGFR1 (fibroblast growth factor receptor 1): S779 PLDQysPsFPDTRSS (in vivo and in vitro)
- GJA1 (gap junction protein alpha 1): S368 QRPssRAssRAssRP (in vivo and in vitro)
- GLS (glutaminase): S314 RYVGKEPsGLRFNKL in Glutaminase (in vivo and in vitro)
- GNAI2 (G protein subunit alpha i2): S144 VQACFGRsREyQLND in G-alpha (in vivo); S302 NkYDEAAsyIQSkFE in G-alpha (in vivo); S44 LLLGAGEsGkSTIVk in G-alpha (in vivo)
- IKBKB (inhibitor of nuclear factor kappa B kinase subunit beta): S177 AkELDQGsLCtsFVG in Pkinase (in vivo and in vitro)
- IQGAP1 (IQ motif containing GTPase activating protein 1): S1443 DKMKKsksVkEDsNL (in vivo and in vitro)
- ITGB1 (integrin subunit beta 1): T789 IyksAVttVVNPkyE in Integrin_b_cyt (in vivo); T788 PIyksAVttVVNPky in Integrin_b_cyt (in vivo)
- KCNK3 (potassium two pore domain channel subfamily K member 3): T383 TGLHSLStFRGLMKR (in vivo and in vitro)
- KEAP1 (kelch like ECH associated protein 1): S602 TRMTsGRsGVGVAVT (in vivo and in vitro); S599 SEVTRMTsGRsGVGV (in vivo)
- KIR3DL1 (killer cell immunoglobulin like receptor, three Ig domains and long cytoplasmic tail 1): S415 QRKITRPsQRPKtPP (in vitro)
- KRT18 (keratin 18): S53 IsVsrstsFrGGMGs (in vitro, rat kinase); S53 IsVsrstsFrGGMGs (in vitro)
- MAPT (microtubule associated protein tau): S352 DFKDrVQskIGsLDN in Tubulin-binding (in vitro); S324 kVTskCGsLGNIHHk in Tubulin-binding (in vitro); S293 NVQskCGsKDNIkHV in Tubulin-binding (in vitro); S258 PDLkNVKskIGstEN in Tubulin-binding (in vitro)
- MCU (mitochondrial calcium uniporter): S92 VISVRLPsRRERCQF (in vitro)
- MET (MET proto-oncogene, receptor tyrosine kinase): S985 PHLDRLVsARsVsPt (in vivo)
- MIIP (migration and invasion inhibitory protein): S303 YHIHRRKsFDASDTL in MIIP (in vivo and in vitro)
- NANOG (Nanog homeobox): T200 LPMWSNQtWNNSTWS (in vivo and in vitro); S135 LSNILNLsYKQVKTW in Homeodomain (in vitro); S79 PKGKQPtsAEKSVAK (in vitro); T78 sPKGKQPtsAEKSVA (in vitro); T280 GLNVIQQtTRYFStP (in vivo and in vitro)
- NREP (neuronal regeneration related protein): S59 LGSSELRsPRISYLH in Alveol-reg_P311 (in vivo)
- OCLN (occludin): T404 HyEtDyttGGEsCDE (in vivo and in vitro); T403 DHyEtDyttGGEsCD (in vivo and in vitro)
- PKM (pyruvate kinase M1/2): Y105 FAsDPILyRPVAVAL in PK (in vivo)
- PPP1R14A (protein phosphatase 1 regulatory inhibitor subunit 14A): T38 QkRHARVtVkYDRRE in PP1_inhibitor (in vitro)
- PRKCE (protein kinase C epsilon): S316 tPDKITNsGQRRkKL (in vitro); S234 EtPDQVGsQRFSVNM (in vitro); K534 GVIYRDLkLDNILLD in Pkinase (in vivo); S729 QEEFKGFsYFGEDLM in Pkinase_C (in vivo and in vitro); S368 NNIRKALsFDNRGEE (in vitro)
- PRKD1 (protein kinase D1): S738 ARIIGEksFRRsVVG in Pkinase (in vitro); S742 GEksFRRsVVGtPAy in Pkinase (in vitro)
- PRKD2 (protein kinase D2): S706 ARIIGEksFRRsVVG in Pkinase (in vivo); S710 GEksFRRsVVGtPAy in Pkinase (in vivo); S876 QGLAERIsVL_____ (in vivo)
- RAB11A (RAB11A, member RAS oncogene family): S177 TEIYRIVsQkQMSDR (in vitro)
- RAB5A (RAB5A, member RAS oncogene family): T7 _MAsrGAtRPNGPNT (in vivo)
- RPS6KB2 (ribosomal protein S6 kinase B2): S473 PPSGTKKsKRGRGRP (in vivo and in vitro)
- SLC6A2 (solute carrier family 6 member 2): S259 LWKGVKtsGKVVWIT in SNF (in vitro)
- STAT3 (signal transducer and activator of transcription 3): S727 NtIDLPMsPrTLDSL (in vivo)
- TICAM2 (TIR domain containing adaptor molecule 2): S16 NSCPLsLsWGKRHsV (in vivo and in vitro)
- TNNI3 (troponin I3, cardiac type): S44 KKskIsAsRKLQLKt (in vitro)
- TRPV1 (transient receptor potential cation channel subfamily V member 1): S801 VPLLREAsARDRQsA (in vivo)
- UGT1A7 (UDP glucuronosyltransferase family 1 member A7): S432 KAVINDKsYkENIMR in UDPGT (in vitro)
- XIAP (X-linked inhibitor of apoptosis): S87 VGRHRKVsPNCRFIN in BIR (in vivo)
